# Eye
Organism: Homo sapiens
Source: UniProt tissue, tissue

Members (49):
- ABCG4, ALDH7A1, ASB10, BCL9L, CACNA1C, CDH11, CDKN1C, COL13A1, COL4A3, COL4A4, CRYGN, DMXL1, EFEMP1, EYA1, FGF12, FNBP4, FZD9, GPR3, HARBI1, HSD17B11, HSF4, IGF2, INS-IGF2, KHK, LOXL3, LYG2, MYOC, NR2E3, OLFM3, PAX2, POU4F1, PRICKLE2, PTGDS, PTGFR, RDH5, RPGRIP1L, RRH, SLC30A6, SLC39A12, SLCO1A2, TMCO1, TMEM98, TMX3, TP63, TSPAN10, TTYH1, USH1C, USH1G, USP45